Possible Homo sapiens genes, matched automatically to the figure's text: MAGI2, FGF1, AKT3, TJP1, MEF2A, JMJD1C, APAF1, CAB39, BDNF, F2R, CDKN1B

Caption: miRNA-core gene-risk signaling pathway regulation network. The red hexagonal represents upregulated DEmiRs; The green hexagonal represents downregulated DEmiRs; The green triangle represents downregulated core genes; The red triangle represents upregulated core genes; The bule square represents risk signaling pathway. DEmiRs, differentially expressed microRNAs.
Paper: Identifying miRNA-mRNA regulation network of major depressive disorder in ovarian cancer patients. Chengjiang Wu, et al. Oncol Lett. 2018 Oct;16(4):5375-5382. PMC6126176, F6
Pathway figure: miRNA-core gene-risk signaling pathway regulation network
